MDK: innate immunity interactions
Curated in InnateDB. Organism: Homo sapiens.

MDK interacts with SP1 (physical association; MDK dna). chromatin immunoprecipitation assay, epithelial cell, glioblastoma cell line, PMID 25428991